Causal activity model. Organism: Mus musculus.

1. activity of Cox6b2 [mutant phenotype: PMID 36250984]
   is causally upstream of or within placenta development [mutant phenotype: PMID 36250984]
2. activity of Cox6b2 [mutant phenotype: PMID 36250984]
   is causally upstream of or within step 3 (metabolic process) [mutant phenotype: PMID 36250984]
3. metabolic process
   occurs in: trophoblast cell [PMID 36250984]
4. activity of Cox6b2 [mutant phenotype: PMID 36250984]
   is causally upstream of or within step 5 (respiratory chain complex IV assembly) [mutant phenotype: PMID 36250984]
5. respiratory chain complex IV assembly
   occurs in: trophoblast cell [PMID 36250984]
6. activity of Mir322 [mutant phenotype: PMID 36250984]
   is causally upstream of or within step 7 (gene expression) [mutant phenotype: PMID 36250984]
7. gene expression
   input: Cox6b2 [PMID 36250984]
   occurs in: trophoblast cell [PMID 36250984]
8. activity of Cox6b2 [mutant phenotype: PMID 36250984]
   is causally upstream of or within step 9 (ATP biosynthetic process) [mutant phenotype: PMID 36250984]
9. ATP biosynthetic process
   occurs in: trophoblast cell [PMID 36250984]
10. activity of Cox6b2 [mutant phenotype: PMID 36250984]
   is causally upstream of or within step 11 (oxygen metabolic process) [mutant phenotype: PMID 36250984]
11. oxygen metabolic process
   occurs in: trophoblast cell [PMID 36250984]
12. activity of Cox6b2 [mutant phenotype: PMID 36250984]
   is causally upstream of or within step 13 (stem cell division) [mutant phenotype: PMID 36250984]
13. stem cell division
   occurs in: trophoblast cell [PMID 36250984]
14. activity of Cox6b2 [mutant phenotype: PMID 36250984]
   is causally upstream of or within step 15 (cell differentiation) [mutant phenotype: PMID 36250984]
15. cell differentiation
   occurs in: trophoblast cell [PMID 36250984]
16. activity of Cox6b2 [direct assay: PMID 36250984]
   occurs in: chorionic trophoblast cell [PMID 36250984]
17. activity of Mir503 [mutant phenotype: PMID 36250984]
   is causally upstream of or within step 18 (gene expression) [mutant phenotype: PMID 36250984]
18. gene expression
   input: Cox6b2 [PMID 36250984]
   occurs in: trophoblast cell [PMID 36250984]

Gene products: Cox6b2, Mir322, Mir503

Model: Cox6b2, Mir322, Mir503 mouse PMID:36250984